C1y-C7x:O2x+*-*+O7x:C1y+O1a-C1y+O6a; O1a-O7x:*-C7x:C1y-C1y; O2x-O1a:C1y-*:C1x-C1b
KEGG reaction class RC00187 (atom-type changes at the reaction centre, the different atoms and the matched atoms)

## Substrate-product pairs
* D-Arabinose / D-Arabinono-1,4-lactone
* L-Arabinose / L-Arabinono-1,4-lactone
* L-Arabinono-1,4-lactone / alpha-L-Arabinopyranose

## Reactions
* D-Arabinose + NADP+ <=> D-Arabinono-1,4-lactone + NADPH + H+ (R01575)
* L-Arabinose + NADP+ <=> L-Arabinono-1,4-lactone + NADPH + H+ (R10787)
* L-Arabinose + NAD+ <=> L-Arabinono-1,4-lactone + NADH + H+ (R01757)
* D-Arabinose + NAD+ <=> D-Arabinono-1,4-lactone + NADH + H+ (R01574)
* alpha-L-Arabinopyranose + NADP+ <=> L-Arabinono-1,4-lactone + NADPH + H+ (R12972)
* alpha-L-Arabinopyranose + NAD+ <=> L-Arabinono-1,4-lactone + NADH + H+ (R12971)
